Organism: Homo sapiens

Receptors in cell-cell communication lists:
1. ADGRE2 (Adhesion G protein-coupled receptor E2): listed by CellPhoneDB v5; Signaling by Integrin; ligand-receptor
2. ADGRE5 (Adhesion G protein-coupled receptor E5): listed by CellPhoneDB v5; Signaling by Integrin; ligand-receptor

Ligand: ITGB1+ITGAV